MNXR112995: L-phenylalanine,NADPH:oxygen oxidoreductase (N-hydroxylating)

Reaction: (E)-phenylacetaldehyde oxime (MNXM1108058) + CO2 (MNXM13) + 2 [Oxidized NADPH---hemoprotein reductase] (MNXM729103) + 3 H2O (WATER) = 2 [Reduced NADPH---hemoprotein reductase] (MNXM728239) + 2 O2 (MNXM735438) + L-phenylalanine (MNXM741664)
Not balanced or not checked.
EC numbers: 1.14.14.40 (phenylalanine N-monooxygenase)

The same reaction in each source database:
- KEGG R09578 (L-phenylalanine,NADPH:oxygen oxidoreductase (N-hydroxylating)): L-Phenylalanine + 2 Oxygen + 2 [Reduced NADPH---hemoprotein reductase] <=> (E)-Phenylacetaldoxime + 2 [Oxidized NADPH---hemoprotein reductase] + CO2 + 3 H2O
